KCNIP4
Organism: Homo sapiens

Complexes listed under this subunit:
- KCND3-KCNIP4 complex: KCNIP4, KCND3 [CORUM; PMID 26039167]